N-acetyl-beta-D-glucosaminyl-(1->4)-1,6-anhydro-N-acetyl-beta-D-muramoyl-L-alanyl-gamma-D-glutamyl-meso-2,6-diaminopimelate(out) + n H(+)(out) = N-acetyl-beta-D-glucosaminyl-(1->4)-1,6-anhydro-N-acetyl-beta-D-muramoyl-L-alanyl-gamma-D-glutamyl-meso-2,6-diaminopimelate(in) + n H(+)(in)
Rhea reaction RHEA:76359

Left side:
- N-acetyl-beta-D-glucosaminyl-(1->4)-1,6-anhydro-N-acetyl-beta-D-muramoyl-L-alanyl-gamma-D-glutamyl-meso-2,6-diaminopimelate [GlcNAc-1,6-anhMurNAc-tripeptide(2−)] (outside): CHEBI:195210; formula C34H52N6O19, charge -2; SMILES CC(=O)N[C@H]1[C@H](O[C@H]2[C@H](O[C@H](C)C(=O)N[C@@H](C)C(=O)N[C@H](CCC(=O)N[C@@H](CCC[C@@H]([NH3+])C(=O)[O-])C(=O)[O-])C(=O)[O-])[C@@H](NC(C)=O)[C@@H]3OC[C@H]2O3)O[C@H](CO)[C@@H](O)[C@@H]1O
- n x H(+) [hydron] (outside): CHEBI:15378; formula H, charge 1; SMILES [H+]
Right side:
- N-acetyl-beta-D-glucosaminyl-(1->4)-1,6-anhydro-N-acetyl-beta-D-muramoyl-L-alanyl-gamma-D-glutamyl-meso-2,6-diaminopimelate [GlcNAc-1,6-anhMurNAc-tripeptide(2−)] (inside): CHEBI:195210; formula C34H52N6O19, charge -2; SMILES CC(=O)N[C@H]1[C@H](O[C@H]2[C@H](O[C@H](C)C(=O)N[C@@H](C)C(=O)N[C@H](CCC(=O)N[C@@H](CCC[C@@H]([NH3+])C(=O)[O-])C(=O)[O-])C(=O)[O-])[C@@H](NC(C)=O)[C@@H]3OC[C@H]2O3)O[C@H](CO)[C@@H](O)[C@@H]1O
- n x H(+) [hydron] (inside): CHEBI:15378; formula H, charge 1; SMILES [H+]
Reaction SMILES (left to right): [H][C@@]1(O[C@H]2[C@H](O[C@H](C)C(=O)N[C@@H](C)C(=O)N[C@H](CCC(=O)N[C@@H](CCC[C@@H]([NH3+])C(=O)[O-])C(=O)[O-])C(=O)[O-])[C@@H](NC(C)=O)[C@@H]3OC[C@H]2O3)O[C@H](CO)[C@@H](O)[C@H](O)[C@H]1NC(C)=O.[H+].[H+].[H+].[H+].[H+]>>[H][C@@]1(O[C@H]2[C@H](O[C@H](C)C(=O)N[C@@H](C)C(=O)N[C@H](CCC(=O)N[C@@H](CCC[C@@H]([NH3+])C(=O)[O-])C(=O)[O-])C(=O)[O-])[C@@H](NC(C)=O)[C@@H]3OC[C@H]2O3)O[C@H](CO)[C@@H](O)[C@H](O)[C@H]1NC(C)=O.[H+].[H+].[H+].[H+].[H+]
Status: approved, transport across a membrane, chemically balanced.

Literature: PMID:12426329
